Relations of Homo sapiens MAFIP in Comparative Toxicogenomics Database, through Pathway Commons

MAFIP is affected by Lactic Acid [PMID 30851411]; cadmium atom [PMID 35301059]; dicrotophos [PMID 28302478]; fipronil [PMID 28991164].